Reaction: Benzyloxycarbonyl-Ala-Ala + Nva-p-nitroanilide = Benzyloxycarbonyl-Ala-Ala-Nva-p-nitroanilide + H2O
Not balanced or not checked.
Compounds:
- Benzyloxycarbonyl-Ala-Ala (MNXM163310; sabiorkM:29242)
- Nva-p-nitroanilide (MNXM168713; sabiorkM:29243)
- Benzyloxycarbonyl-Ala-Ala-Nva-p-nitroanilide (MNXM164582; sabiorkM:29244)
- H2O (WATER; mnx:WATER), H2O, charge 0, SMILES [H]O[H]

The same reaction in each source database:
- SABIO-RK: H2O + Benzyloxycarbonyl-Ala-Ala-Nva-p-nitroanilide = Benzyloxycarbonyl-Ala-Ala + Nva-p-nitroanilide

Names: subtilisin
EC numbers: 3.4.21.62 (subtilisin)
Source identifiers: SABIO-RK 13721
MetaNetX MNXR132272
